Organism: Homo sapiens
Source: HumanCyc 17.1

Reactions in order:
1. L-tyrosine + 0.5 oxygen => L-dopa
   enzyme: tyrosinase, encoded by TYR; located in membrane. Note: Tyrosinases use molecular oxygen to catalyze two different enzymatic reactions, (i) the ortho-hydroxylation of monophenols to ortho-diphenols (monophenolase, cresolase acticity) and (ii) the oxidation of ortho-diphenols to ortho-quinones (diphenolase, catecholase activity) [PMID 10820445]. In addition, the human enzyme was shown to catalyze the oxidation of a different melanin intermediate, 5,6-dihydroxyindole-2-carboxylate [PMID 11171088]. The mammalian tyrosinase is a melanocyte-specific enzyme critical for the synthesis of melanin, which takes place in a post-Golgi compartment termed the melanosome. It converts L-tyrosine to L-dopa and L-dopa to dopaquinone. Tyrosinase has been purified from human skin [PMID 6814365]. A cDNA encoding the human tyrosinase gene has been cloned and sequenced [PMID 2823263], and the chromosomal gene has been sequenced and mapped to chromosome 11 (q14-q21) [PMID 3146546, 1903356]. Expression of the human tyrosinase precursor cDNA in mouse cells led to synthesis and expression of active tyrosinase, and to stable production of melanin. [PMID 2504160, 2499655]. Oculocutaneous albinism (OCA) types 1, 2 and 3 are caused by mutations in the genes encoding tyrosinase (HS01248), tyrosinase-related protein 1 (TYRP1; also known as TRP1 and gp75), and the P protein (OCA2), respectively [PMID 2120217, 10823941, 11858948]. The P protein modulates the processing and transport of tyrosinase [PMID 8366027]. Mutations in HS01248 can also cause autosomal recessive ocular albinism (AROA), a disorder that affects vision [PMID 7704033]
2. L-dopa + 2-oxoglutarate <=> L-glutamate + 3,4-dihydroxyphenylpyruvate (EC 2.6.1.49)
   no enzyme is linked to this step in the database
3. H+ + 3,4-dihydroxyphenylpyruvate => CO2 + 3,4-dihydroxyphenylacetaldehyde
   no enzyme is linked to this step in the database
4. L-tyrosine + H+ => tyramine + CO2 (EC 4.1.1.25)
   no enzyme is linked to this step in the database
   follows step 1
5. tyramine => dopamine (EC 1.14.16.2)
   no enzyme is linked to this step in the database
6. dopamine + 3,4-dihydroxyphenylacetaldehyde => H2O + S-norlaudanosoline
   no enzyme is linked to this step in the database
   follows step 3
7. S-norlaudanosoline + 3 S-adenosyl-L-methionine => (S)-reticuline + 3 H+ + 3 S-adenosyl-L-homocysteine
   no enzyme is linked to this step in the database

Genes (1): TYR

Pathway name: (S)-reticuline biosynthesis II

Identifier: PWY-6133
Pathway class: (S)-reticuline biosynthesis
Evidence: computational, experimental
References: PMID 15383669, 15937106

Summary:
morphine is a plant (Papaver somniferum, opium poppy)-derived alkaloid and one of the strongest known analgesic compounds. The presence of opiate receptors in mammalian tissue suggests that endogenous ligands must exist. Following the discovery of opioid peptides, evidence was obtained for the presence of small amounts of morphine alkaloids in animals. The origin of the endogenous morphine has been a matter of controversy, but recent studies involving heavy-isotope labelling experiments have shown that human cells are capable of synthesizing endogenous morphine [PMID 15383669, 15937106]. The first part of the pathway, up to (S)-reticuline, which is described here, is different from the plant pathway (as described in (S)-reticuline biosynthesis I). The second part of the pathway, as described in morphine biosynthesis, is identical betwwen human cells and the poppy plant. The pathway starts with two molecules of L-tyrosine, which have to be converted to the intermediates 3,4-dihydroxyphenylacetaldehyde and dopamine, respectively. Several routes can lead to the formation of these intermediates: L-tyrosine can be hydroxylated to yield L-dopa, which can undergo either decarboxylation to dopamine or a possible deamination to 3-(3,4-dihydroxyphenyl)pyruvate, which, in turn, is assumed to be decarboxylated to 3,4-dihydroxyphenylacetaldehyde. Alternatively, L-tyrosine can be decarboxylated to tyramine, which is then converted to dopamine. Once both intermediates are formed, they are enzymatically condensed to S-norlaudanosoline, the first tetraoxygenated isoquinoline alkaloid of the morphine pathway in mammals. This compound is subject to three methylation reactions involving SS-adenosyl-L-methionine as a methyl group donor to yield (S)-reticuline. Since the exact sequence of methylation reactions is still not known, they are shown as a single general uncharacterized reaction in this pathway. This pathway has been characterized using heavy-isotope labelling and radiotracer experiments, and no enzymes have been characterized so far.
